Relations of Homo sapiens PLD5 in Comparative Toxicogenomics Database, through Pathway Commons
This database curates links between chemicals and genes. Its gene-to-gene pairs are inferred by rule, often only because both genes are linked to the same chemical, so the cited papers may not show a direct effect.

PLD5 has its expression controlled by NOG [PMID 27188386]; TGFB1 [PMID 30165855].
PLD5 has its state changed by CXCL8 [PMID 25435355, 28238931]; HSPA1A [PMID 25435355, 31730894].
PLD5 is affected by 17beta-estradiol [PMID 20106945, 30165855]; 2-methylcholine [PMID 21179406]; 3,3',5-triiodo-L-thyronine [PMID 23397585]; 3,4-dichloroaniline [PMID 24172598]; 4,4'-sulfonyldiphenol [PMID 31601247]; Aflatoxin B2 alpha [PMID 30157460]; Arsenic [PMID 32525701]; Arsenic Trioxide [PMID 26705709]; CGP 52608 [PMID 28238834]; N(alpha)-methyl-L-tryptophan [PMID 31054353]; Resveratrol [PMID 23557933]; aflatoxin B1 [PMID 30157460]; all-trans-retinoic acid [PMID 23724009]; belinostat [PMID 26272509, 27188386]; benzo[a]pyrene [PMID 25435355, 27901495, 30157460]; benzo[e]pyrene [PMID 30157460]; bis(2-ethylhexyl) phthalate [PMID 31163220]; bisphenol A [PMID 31601247]; butanal [PMID 26079696]; cisplatin [PMID 27392435]; diuron [PMID 24172598]; dorsomorphin [PMID 27188386]; entinostat [PMID 26272509, 27188386]; fulvestrant [PMID 31601247]; lead(0) [PMID 28903495].
PLD5 is affected by methapyrilene [PMID 30157460]; methylmercury chloride [PMID 28001369]; p-chloromercuribenzoic acid [PMID 26272509, 27188386]; paracetamol [PMID 29067470]; perfluorononanoic acid [PMID 32588087]; silicon dioxide [PMID 25895662]; sunitinib [PMID 31533062]; trichostatin A [PMID 24935251]; triclosan [PMID 30510588]; valproic acid [PMID 23179753]; vorinostat [PMID 27188386]; zoledronic acid [PMID 24714768].
PLD5 is in a complex with RORA.